PaaR regulon
Rhodococcus erythropolis PR4, RegPrecise 3

Biological process: Phenylacetic acid degradation
Effector: Phenylacetyl-CoA
Regulator family: TetR
Regulator locus tag: RER_55540
Regulog: PaaR - Actinobacteria
Regulator type: Transcription factor
Regulation mode: repressor
Size: 14 genes in 5 operons
Method: comparative genomics reconstruction; positions are relative to the first gene's start codon

Regulated operons:
Operon paaT
  Site: ACCTACCGATCATTCGGTTGCC at -178 (score 4.6)
  paaT (RER_44780): Predicted phylacetic acid transporter PaaT
Operon paaA-paaB-paaC-paaD-paaE-paaK
  Site: ACCAACCGATCATTCGGTAATA at -35 (score 5)
  paaA (RER_55500): Phenylacetate-CoA oxygenase, PaaA subunit
  paaB (RER_55490): Phenylacetate-CoA oxygenase, PaaB subunit
  paaC (RER_55480): Phenylacetate-CoA oxygenase, PaaC subunit
  paaD (RER_55470): Phenylacetate-CoA oxygenase, PaaD subunit
  paaE (RER_55460): Probable phenylacetic acid degradation NADH oxidoreductase paaE (EC 1.-.-.-)
  paaK (RER_55450): Phenylacetate-coenzyme A ligase (EC 6.2.1.30)
Operon paaF-paaH-paaG
  Site: AACGACCGAATGTTCGGTTATT at 29 (score 5.7)
  paaF (RER_55530): Enoyl-CoA hydratase (EC 4.2.1.17)
  paaH (RER_55520): 3-hydroxybutyryl-CoA dehydrogenase (EC 1.1.1.157)
  paaG (RER_55510): Enoyl-CoA hydratase (EC 4.2.1.17)
Operon paaZ-ethD-paaI
  Site: ACCGACCGAACGTACGGTGAGA at -32 (score 5.4)
  paaZ (RER_55550): Aldehyde dehydrogenase (EC 1.2.1.3), PaaZ
  ethD (RER_55560): Possible ethyl tert-butyl ether degradation protein EthD
  paaI (RER_55570): Phenylacetic acid degradation protein PaaI, thioesterase
Operon paaR
  Site: AATAACCGAACATTCGGTCGTT at -80 (score 5.9)
  paaR (RER_55540): Transcriptional regulator of phenylacetic acid degradation, TetR family
